Myotonic Dystrophy
Organism: Homo sapiens
Source: DisGeNet, disease

Members (3):
- CNBP, DMPK, NKX2-5